Reaction: L-methionine (MNXM738804) [side 1] + L-ornithine (MNXM741175) [side 2] = L-methionine (MNXM738804) [side 2] + L-ornithine (MNXM741175) [side 1]
Mass and charge balanced. Transport between compartments.
Compounds:
- L-methionine (MNXM738804; chebi:57844), C5H11NO2S, charge 0, SMILES CSCC[C@H]([NH3+])C(=O)[O-]
- L-ornithine (MNXM741175; chebi:46911), C5H13N2O2, charge 1, SMILES [NH3+]CCC[C@H]([NH3+])C(=O)[O-]

The same reaction in each source database:
- BiGG: Ornithine [cytosol] + L-Methionine [extracellular] = L-Methionine [cytosol] + Ornithine [extracellular]
- VMH: L-methionine [cytosol] + Ornithine [extracellular] => Ornithine [cytosol] + L-methionine [extracellular]

Names: Amino Acid-Polyamine-Organocation (APC)
EC numbers: 2.A.3.8.15
Source identifiers: BiGG r2028, VMH r2028
MetaNetX MNXR105938
